Pathway figure: The main difference in human fucosylation pathways and patterns compared to animal models
Paper: Genetic Diseases of Fucosylation: Insights from Model Organisms. Muhammad T. Ameen, et al. Genes (Basel). 2025 Jul;16(7). PMC12295658, F1
Candidate Homo sapiens genes, from OCR of the figure and alias matching: FUOM, FCSK, GFUS, FPGT, SLC35C1, GMDS, POFUT1, POFUT2
Candidate Mus musculus genes, from OCR of the figure and alias matching: Fuom, Fcsk, Gfus, Fpgt, Slc35c1, Gmds, Pofut1, Pofut2

Caption: Summary of the main difference in human fucosylation pathways and patterns compared to animal models. GMDS catalyzes the rate-limiting step reaction step for de novo synthesis pathway for GDP-fucose endogenous production in cells, followed by GFUS/FX. The salvage GDP-fucose synthesis pathway is initiated by dietary L-fucose conversion to Fucose 1-phosphate and then to GDP-fucose by FPGT. Salvage pathway GDP-fucose synthesis enzymes have not been identified in invertebrate animal models such as fruit flies and roundworms
